ferrous iron transport protein A
KEGG ortholog K04758
Symbol: feoA

## Genes in model organisms
- Escherichia coli K-12 MG1655: feoA
- Synechocystis sp. PCC 6803: ssr2333
